Relations of Homo sapiens EEF1A1 in Comparative Toxicogenomics Database, through Pathway Commons
This database curates links between chemicals and genes. Its gene-to-gene pairs are inferred by rule, often only because both genes are linked to the same chemical, so the cited papers may not show a direct effect.

EEF1A1 has its expression controlled by INS [PMID 28628672]; NOG [PMID 27188386]; TP53 [PMID 17982676].
EEF1A1 has its state changed by AQP7 [PMID 11972053, 32406909]; AQP9 [PMID 11972053, 19341753, 32406909]; AS3MT [PMID 28537708, 32406909]; ATOX1 [PMID 14534351, 32278528]; ATP7A [PMID 11350187, 14534351, 14985339, 15467011, 15923132, 21336677 and 5 more]; ATP7B [PMID 14534351, 16549536, 24368744, 24522273, 32278528]; CA1 [PMID 14534351, 23720494]; CLDN3 [PMID 14534351, 23053666]; CLDN4 [PMID 14534351, 23053666]; CTSL [PMID 23968587, 32406909]; EGF [PMID 1502195, 14534351]; FLOT1 [PMID 22669515, 25895662]; FLOT2 [PMID 22669515, 25895662]; GSTO1 [PMID 16930657, 32406909]; HSPA1B [PMID 14534351, 16513158]; IFNA1 [PMID 14534351, 16005709]; IFNA13 [PMID 14534351, 16005709]; IFNG [PMID 14534351, 19306086]; IL1A [PMID 1502195, 9278552, 14534351]; IL1B [PMID 1502195, 14534351]; IL6 [PMID 14534351, 16513158, 20471814, 21333594]; LEP [PMID 10965932, 14534351]; MCOLN1 [PMID 14534351, 20864526]; MIR182 [PMID 14534351, 22045813]; MIR183 [PMID 14534351, 22045813].
EEF1A1 has its state changed by MIR96 [PMID 14534351, 22045813]; MTHFR [PMID 14534351, 24583748]; NBDY [PMID 14534351, 23720494]; NGB [PMID 14534351, 19154338]; PNP [PMID 12928150, 19248796, 32406909]; PPCDC [PMID 14534351, 23720494]; PSEN1 [PMID 14534351, 21239495]; SCO1 [PMID 14534351, 21563821]; SCO2 [PMID 14534351, 21563821, 23345593]; SELENBP1 [PMID 14534351, 23720494]; SLC11A2 [PMID 14534351, 19306086]; SLC30A1 [PMID 14534351, 18615482]; SLC30A2 [PMID 14534351, 17065149, 17126599, 17349999, 19494234, 19496757]; SLC30A3 [PMID 14534351, 17349999]; SLC30A5 [PMID 14534351, 17234632]; SLC30A8 [PMID 14534351, 16984975]; SLC31A1 [PMID 14534351, 25594011, 32278528]; SLC31A2 [PMID 14534351, 24522273]; SLC39A1 [PMID 11301334, 12888280, 14525987, 14534351, 15322118, 17126599 and 1 more]; SLC39A4 [PMID 12801924, 14534351, 14709598, 15322118, 17126599, 17202136]; SLC39A6 [PMID 12839489, 14534351, 17126599, 18272141]; SLC39A8 [PMID 14534351, 18390834]; SLCO1B1 [PMID 16479312, 32406909]; SMIM1 [PMID 14534351, 23720494]; TNF [PMID 7532385, 14534351, 16513158, 19306086].
EEF1A1 has its state changed by TRPM7 [PMID 14534351, 30770447]; TRPV5 [PMID 14534351, 23968883]; TRPV6 [PMID 14534351, 21146870].
EEF1A1 is affected by (-)-epigallocatechin 3-gallate [PMID 22079256]; (Z)-3-butylidenephthalide [PMID 23770345]; 17beta-estradiol [PMID 20823114]; 2,3,7,8-tetrachlorodibenzodioxine [PMID 21570461, 22574217, 34747641]; 2-amino-14,16-dimethyloctadecan-3-ol [PMID 32044396]; 3-isobutyl-1-methyl-7H-xanthine [PMID 28628672]; 4,4'-sulfonyldiphenol [PMID 34186270]; 5-azacytidine [PMID 20823114]; 5-fluorouracil [PMID 17982676]; Arsenic Trioxide [PMID 15894607, 25258189]; Bisphenol B [PMID 34186270]; CGP 52608 [PMID 28238834]; Copper; Enterolactone [PMID 19167446]; Lactic Acid [PMID 30851411]; N-methyl-4-phenylpyridinium [PMID 24675778]; Resveratrol [PMID 23557933]; SWINHOLIDE A [PMID 19026636]; Zinc deficiency; acetylsalicylic acid [PMID 14976132]; acrolein [PMID 32699268]; aflatoxin B1 [PMID 27153756]; all-trans-retinoic acid [PMID 12875902, 15498508, 15894607, 17098229, 21934132]; alpha-pinene [PMID 32699268]; aristolochic acid A [PMID 33212167].
EEF1A1 is affected by arsenite(3-) [PMID 32406909]; artenimol; benzo[a]pyrene [PMID 21632981, 27901495]; bisphenol A [PMID 15223131, 25181051, 30903817, 31601247, 34186270, 35138540]; bisphenol F [PMID 28628672, 34186270]; bucladesine [PMID 20823114]; caffeine [PMID 31195006]; calcitriol [PMID 12875902]; carbamazepine [PMID 25979313]; chloropicrin [PMID 26352163]; cobalt dichloride [PMID 17553155]; copper(II) sulfate [PMID 19549813]; coumestrol [PMID 19167446]; crocidolite asbestos [PMID 29553831]; cyclosporin A [PMID 21163907, 25562108]; dexamethasone [PMID 28628672]; dicrotophos [PMID 28302478]; diuron [PMID 21551480, 35967413]; dopamine [PMID 24675778]; dorsomorphin [PMID 27188386]; doxorubicin [PMID 29803840]; fenbuconazole [PMID 15942997]; fulvestrant [PMID 31601247]; graphite [PMID 22157353]; indometacin [PMID 28628672].
EEF1A1 is affected by ivermectin [PMID 32959892]; lead(0) [PMID 28903495]; medroxyprogesterone acetate [PMID 20823114]; methylmercury chloride [PMID 28001369]; ozone [PMID 32699268]; potassium chromate [PMID 22079256]; retinoid [PMID 28886987]; ribonucleotide; silicon dioxide [PMID 25895662]; sodium arsenate [PMID 12727804]; sodium arsenite [PMID 12727804]; sunitinib [PMID 31533062]; tamibarotene [PMID 15498508]; tamoxifen [PMID 17098229]; tetrahydropalmatine [PMID 20109541]; trichloroethene [PMID 22771849]; trichostatin A [PMID 28542535]; triphenyltin analog [PMID 31634547]; uranium atom [PMID 15672453]; valproic acid [PMID 23179753, 24383497, 24935251, 25979313, 26272509, 27015953 and 1 more]; volatile organic compound [PMID 32699268]; vorinostat [PMID 18769122]; zinc sulfate [PMID 25162517].
EEF1A1 is in a complex with G3BP1; RORA; SPP1.